Proposed model of NPR-A signaling-mediated maintenance of ES cell self-renewal and pluripotency
NPR-A regulates self-renewal and pluripotency of embryonic stem cells. E M Abdelalim, et al. Cell Death Dis. 2011 Mar;2(3):e127. PMC3101807, Figure 7

Proposed model of NPR-A signaling-mediated maintenance of ES cell self-renewal and pluripotency. Activation of NPR-A by ANP stimulates the cGMP/PKG signaling pathway, leading to increased expressions of Oct4 and Nanog, and reduced expression of p21, which in turn suppresses ES cell differentiation and maintains ES cell pluripotency. In another pathway, binding of ANP to NPR-A activates the phosphoinositide 3-kinase (PI3K) signaling pathway, which enhances G1-to-S progression through induction of cyclin D1, and maintains pluripotency by activation of Nanog expression

Possible Homo sapiens genes, matched automatically to the figure's text: PIK3CD, PRKG1, PIK3R3, PIK3R4, PIK3CB, POU5F1, NPR1, PIK3CA, PIK3CG, PIK3R6, NANOG, PIK3R5, NPPA, CCND1
